# MECR, mitochondrial trans-2-enoyl-CoA reductase (Homo sapiens)

Lipid-related gene in the LIPID MAPS Proteome Database (LMP001079). Gene ID 51102. UniProt Q9BV79.

Synonyms: CGI-63; FASN2B; NRBF1
Alternate names: trans-2-enoyl-CoA reductase, mitochondrial; nuclear receptor binding factor 1; mitochondrial 2-enoyl thioester reductase; homolog of yeast 2-enoyl thioester reductase
Map Location: 1p35.3
EC Number: 1.3.1.38
Biophysicochemical Properties: Kinetic parameters: KM=37 uM for trans-2-hexenoyl-CoA {ECO
Catalytic Activity: Acyl-CoA + NADP(+) = trans-2,3-dehydroacyl-CoA + NADPH. {ECO
Function: Oxidoreductase with a preference for short and medium chain substrates, including trans-2-hexenoyl-CoA (C6), trans-2- decenoyl-CoA (C10), and trans-2-hexadecenoyl-CoA (C16). May play a role in mitochondrial fatty acid synthesis.
Similarity: Belongs to the zinc-containing alcohol dehydrogenase family. Quinone oxidoreductase subfamily.
Subcellular Location: Mitochondrion .
Subunit: Homodimer. {ECO
Tissue Specificity: Highly expressed in skeletal and heart muscle. Expressed at lower level in placenta, liver, kidney and pancreas. Weakly or not expressed in lung.
KEGG pathways: Fatty acid elongation; Fatty acid metabolism
GO function: trans-2-enoyl-CoA reductase (NADPH) activity (IDA); zinc ion binding (IEA)
GO process: fatty acid biosynthetic process (IEA); fatty acid metabolic process (IDA)
GO component: mitochondrion (IDA)
Domains: Alcohol dehydrogenase GroES-like; Alcohol dehydrogenase superfamily, zinc-type; Alcohol dehydrogenase, C-terminal; GroES (chaperonin 10)-like; NAD(P)-binding domain